Organism: Escherichia coli K-12 MG1655
Source: RegulonDB 14.5
Location: 147944-149601, reverse strand
Promoter sequences: the transcription start is the capital letter

Genes in order:
1. panB (b0134): 3-methyl-2-oxobutanoate hydroxymethyltransferase
2. panC (b0133): pantothenate synthetase

Transcription units:
- panB, panC, from promoter panBp (sigma70), start -29 from panB, sequence tggcagtgctgctacggataaatcattgcccccaccaatgtgactgataaaatgccagacAgcacaacatcaatttatcag. Strong evidence, PMID 8096212, 2995306, 8837478, 31964733.

Operon: panBC
